ArsR regulon
Synechococcus elongatus PCC 7942, RegPrecise 3

Biological process: Arsenic resistance
Effector: Arsenite
Regulator family: ArsR
Regulator locus tag: Synpcc7942_0688
Regulog: ArsR - Cyanobacteria
Regulator type: Transcription factor
Regulation mode: repressor
Size: 1 genes in 1 operons
Method: comparative genomics reconstruction; positions are relative to the first gene's start codon

Regulated operons:
- arsR. Site: ATCAATTGCACTTGCA at -93 (score 4). Genes: arsR (Synpcc7942_0688): Arsenic stress response regulator, ArsR family.
